Removal of DNA patch containing abasic residue
Signed pathway graph from Reactome. Organism: Homo sapiens.

DNA Polymerase delta tetramer activates or gives rise to (+) PPi
Deoxynucleoside triphosphate activates or gives rise to (+) single-stranded DNA flap structure at the site of damaged residue; PPi
APEX1 activates or gives rise to (+) APE1-bound DNA strand break containing an incision 5' to an AP site
DNA containing an APE1-bound AP site activates or gives rise to (+) APE1-bound DNA strand break containing an incision 5' to an AP site
FEN1 activates or gives rise to (+) DNA containing unligated replacement-synthesized patch
POL Beta: APE1-bound DNA strand break containing incision 5' to AP site is a complex of APE1-bound DNA strand break containing an incision 5' to an AP site, POLB
POL Beta: APE1-bound DNA strand break containing incision 5' to AP site activates or gives rise to (+) PPi; POL Beta: APE1-bound 5' incised DNA strand break containing first resynthesized base
POL Delta:APE1-bound 5' incised DNA strand break containing first resynthesized nucleotide is a complex of DNA Polymerase delta tetramer, POL Beta: APE1-bound 5' incised DNA strand break containing first resynthesized base
POL Delta:APE1-bound 5' incised DNA strand break containing first resynthesized nucleotide activates or gives rise to (+) single-stranded DNA flap structure at the site of damaged residue; PPi
single-stranded DNA flap structure at the site of damaged residue activates or gives rise to (+) DNA containing unligated replacement-synthesized patch
POLB is released or formed from DNA Polymerase delta tetramer, POL Beta: APE1-bound 5' incised DNA strand break containing first resynthesized base
POLB activates or gives rise to (+) POL Beta: APE1-bound 5' incised DNA strand break containing first resynthesized base

Genes (3): APEX1, FEN1, POLB